C1y-C8x:O1a-*:C1y+C8y-C8y+C8y; C1y-C8y:*-*:C1y+C1y+O1a-C8x+C8y+O1a; C1y-C8y:*-*:C1y+C8y+O2x-C8y+C8y+O2x; O2x-O2x:*-*:C1y+C8y-C8y+C8y
KEGG reaction class RC01114 (atom-type changes at the reaction centre, the different atoms and the matched atoms)

Substrate-product pairs:
cis-3,4-Leucopelargonidin / Pelargonidin
Cyanidin / Leucocyanidin
Delphinidin / Leucodelphinidin
Anthocyanidin with a 3-hydroxy group / (2R,3S,4S)-Leucoanthocyanidin

Reactions:
cis-3,4-Leucopelargonidin + 2-Oxoglutarate + Oxygen <=> Pelargonidin + Succinate + CO2 + 2 H2O (R04276)
Cyanidin + Succinate + CO2 + 2 H2O <=> Leucocyanidin + 2-Oxoglutarate + Oxygen + H+ (R05036)
Delphinidin + Succinate + CO2 + 2 H2O <=> Leucodelphinidin + 2-Oxoglutarate + Oxygen + H+ (R05037)
(2R,3S,4S)-Leucoanthocyanidin + 2-Oxoglutarate + Oxygen + H+ <=> Anthocyanidin with a 3-hydroxy group + Succinate + CO2 + 2 H2O (R11993)

Pathways:
Flavonoid biosynthesis (rn00941)
Metabolic pathways (rn01100)
Biosynthesis of secondary metabolites (rn01110)

Orthologs:
anthocyanidin synthase [EC:1.14.20.4] (K05277)
